Reactions and enzymes of one metabolic pathway
1. (3R)-3-hydroxyacyl-[acyl-carrier protein] + H2O = 3-(3-hydroxyalkanoyloxy)alkanoate + soluble [acyl-carrier protein] + H+
   enzyme: no enzyme assigned
   note: natural substrates, generic, protein
   ids: MetaCyc RXN-11762
2. dTDP-beta-L-rhamnose + 3-(3-hydroxyalkanoyloxy)alkanoate = mono-rhamnolipid + dTDP + H+
   enzyme: no enzyme assigned
   note: natural substrates, generic
   ids: MetaCyc RXN-11763
3. mono-rhamnolipid + dTDP-beta-L-rhamnose = di-rhamnolipid + dTDP + H+
   enzyme: no enzyme assigned
   note: natural substrates
   ids: MetaCyc RXN-11764
Gene names in square brackets are Swiss-Prot proteins with that EC number.

Pathway: rhamnolipid biosynthesis (MetaCyc pathway; reactions matched in BKMS-react)